CYSLTR1, cysteinyl leukotriene receptor 1 (Macaca mulatta)
==========================================================

Lipid-related gene in the LIPID MAPS Proteome Database (LMP013990). Gene ID 706663. UniProt F7AB41.

Alternate names: cysteinyl leukotriene receptor 1;
Map Location: chromosome:X
KEGG pathways: Calcium signaling pathway; Neuroactive ligand-receptor interaction
GO function: leukotriene receptor activity (IEA)
GO process: calcium ion transport (IEA); chemotaxis (IEA)
GO component: integral component of plasma membrane (IEA)
Domains: Cysteinyl leukotriene receptor; Cysteinyl leukotriene receptor 1; G protein-coupled receptor, rhodopsin-like; GPCR, rhodopsin-like, 7TM